Automatic matches of the figure's words to Homo sapiens gene names (unchecked): CDKN2B, EGFR, NF1, CDK4, RB1, MTOR, TP53

Caption: Glioblastoma multiforme (GBM)-related signal pathways. The blue nodes are the eight driver genes in the signaling pathway identified at k = 10. Rectangular nodes indicate a specific biological function, and the line between nodes indicates the interaction between them: the arrow indicates an activation relationship between the two nodes; the “T” connector line indicates an inhibitory relationship between the two nodes
Paper: Identifying Cancer Driver Pathways Based on the Mouth Brooding Fish Algorithm. Wei Zhang, et al. Entropy (Basel). 2023 Jun;25(6). PMC10297136, F5
Pathway figure: Glioblastoma multiforme (GBM)-related signal pathways
